Beta-alanine metabolism in Saccharomyces cerevisiae S288C
Subsystem of OptFlux repository model iTO977, a genome-scale metabolic model of Saccharomyces cerevisiae S288C. It holds 2 reactions and 1 gene.

reaction | equation | compartment | EC | gene rule | PMID
U68_: Aldehyde dehydrogenase, mitochondrial 1 | 4-aminobutanal_C4H9NO + NAD(+)_C21H27N7O14P2 -> gamma-aminobutyrate_C4H9NO2 + NADH_C21H29N7O14P2 | mitochondrion | 1.2.1.3 | - | -
ALD5_2: Aldehyde dehydrogenase 5, mitochondrial | (S)-lactaldehyde_C3H6O2 + NAD(+)_C21H27N7O14P2 <-> (S)-lactate_C3H6O3 + NADH_C21H29N7O14P2 | mitochondrion | 1.2.1.3 | ALD5 [YER073W] | -